sho-seiryu-to
Rattus norvegicus, Comparative Toxicogenomics Database, MeSH C090832

Interactions in context:
- sho-seiryu-to inhibits the reaction [Toluene 2,4-Diisocyanate results in increased expression of HDC mRNA] (PMID 19050374)
- sho-seiryu-to inhibits the reaction [Toluene 2,4-Diisocyanate results in increased expression of HRH1 mRNA] (PMID 19050374)
- sho-seiryu-to inhibits the reaction [Toluene 2,4-Diisocyanate results in increased expression of IL4 mRNA] (PMID 19050374)
- sho-seiryu-to inhibits the reaction [Toluene 2,4-Diisocyanate results in increased expression of IL5 mRNA] (PMID 19050374)
